PR:000028438
Mus musculus, iPTMnet

Note: the organism is that of the substrates

Substrates (phosphorylation sites) (1):
- Ctnnb1 (catenin beta 1): S29 (PRO); T102 (PRO); T112 (PRO); PMID 12432063
